(2E,6E)-farnesyl diphosphate = (S,S)-drim-8-en-11-yl diphosphate
Rhea reaction RHEA:80979

Left side:
- (2E,6E)-farnesyl diphosphate [2-trans,6-trans-farnesyl diphosphate(3−)]: CHEBI:175763; formula C15H25O7P2, charge -3; SMILES CC(C)=CCC/C(C)=C/CC/C(C)=C/COP(=O)([O-])OP(=O)([O-])[O-]
Right side:
- (S,S)-drim-8-en-11-yl diphosphate [(S,S)-drim-8-en-11-yl diphosphate(3−)]: CHEBI:231796; formula C15H25O7P2, charge -3; SMILES CC1=C(COP(=O)([O-])OP(=O)([O-])[O-])[C@@]2(C)CCCC(C)(C)[C@@H]2CC1
Reaction SMILES (left to right): CC(C)=CCC/C(C)=C/CC/C(C)=C/COP(=O)([O-])OP(=O)([O-])[O-]>>[H][C@@]12CCC(C)=C(COP(=O)([O-])OP(=O)([O-])[O-])[C@@]1(C)CCCC2(C)C
Status: approved, chemically balanced.

Enzymes curated in Swiss-Prot (2 proteins, 2 organisms):
- Aspergillus oryzae (strain ATCC 42149 / RIB 40) (Yellow koji mold): astC, Sesquiterpene cyclase astC (Q2UEK4; physiological direction left-to-right; experimental; PMID:27628599)
- Viridothelium virens (Speckled blister lichen) (Trypethelium virens): vviB, Terpene cyclase vviB (A0A6A6H2E0; physiological direction left-to-right; experimental; PMID:39310987)

Literature: PMID:39310987, PMID:27628599
